MNXR169282: reaction in the MetaNetX namespace

Reaction: GDP + a neolactoside IV(2)-alpha-Fuc-nLc4Cer + H(+) = GDP-beta-L-fucose + a neolactoside nLc4Cer
Mass and charge balanced.
Compounds:
- GDP (MNXM1103285; chebi:58189), C10H12N5O11P2, charge -3, SMILES NC1=NC2=C(N=CN2[C@@H]2O[C@H](COP(=O)([O-])OP(=O)([O-])[O-])[C@@H](O)[C@H]2O)C(=O)N1
- a neolactoside IV(2)-alpha-Fuc-nLc4Cer (MNXM163281; chebi:90803), C36H60N2O27*2, charge 0, SMILES [*]C(=O)N[C@@H](CO[C@@H]1O[C@H](CO)[C@@H](O[C@@H]2O[C@H](CO)[C@H](O)[C@H](O[C@@H]3O[C@H](CO)[C@@H](O[C@@H]4O[C@H](CO)[C@H](O)[C@H](O)[C@H]4O[C@@H]4O[C@@H](C)[C@@H](O)[C@@H](O)[C@@H]4O)[C@H](O)[C@H]3NC(C)=O)[C@H]2O)[C@H](O)[C@H]1O)[C@@H]([*])O
- H(+) (MNXM1; mnx:PROTON), H, charge 1, SMILES [H+]
- GDP-beta-L-fucose (MNXM1364176; chebi:57273), C16H23N5O15P2, charge -2, SMILES C[C@@H]1O[C@H](OP(=O)([O-])OP(=O)([O-])OC[C@H]2O[C@@H](N3C=NC4=C3N=C(N)NC4=O)[C@H](O)[C@@H]2O)[C@@H](O)[C@H](O)[C@@H]1O
- a neolactoside nLc4Cer (MNXM162661; chebi:90376), C30H50N2O23*2, charge 0, SMILES [*]C(=O)N[C@@H](CO[C@@H]1O[C@H](CO)[C@@H](O[C@@H]2O[C@H](CO)[C@H](O)[C@H](O[C@@H]3O[C@H](CO)[C@@H](O[C@@H]4O[C@H](CO)[C@H](O)[C@H](O)[C@H]4O)[C@H](O)[C@H]3NC(C)=O)[C@H]2O)[C@H](O)[C@H]1O)[C@@H]([*])O

The same reaction in each source database:
- Rhea 48800: a neolactoside nLc4Cer + GDP-beta-L-fucose = a neolactoside IV(2)-alpha-Fuc-nLc4Cer + GDP + H(+)
